Caption: SI3 states during RNA chain elongation and pausing aid transcription. In an active posttranslocated EC with an unfolded TL (NAC, Top Left), SI3 docks on the jaw domain, but thermal fluctuation enables SI3 to sample among different positions. In this state, the secondary channel (2° channel) is open and can admit NTPs or regulators. Binding of cognate NTP then stabilizes the folded TH with SI3 shifted in the closed position. In this location, SI3 will clear the secondary channel of regulators and, together with the TH, close the active site to catalyze nucleotide addition. After nucleotide addition, the EC either undergoes translocation with PPi release, TL unfolding, and SI3 movement back to the open position or undergoes a transition to the elemental paused state. In response to RNA–DNA sequences, the ePEC can either isomerize back to the elongation pathway (back to the NAC) or convert to either a backtracked PEC (not shown) or a hsPEC.
Paper: Obligate movements of an active site–linked surface domain control RNA polymerase elongation and pausing via a Phe pocket anchor. Yu Bao, et al. Proc Natl Acad Sci U S A. 2021 Sep 7;118(36):e2101805118. PMC8433550, F7
Pathway figure: Obligate movements of an active site–linked surface domain control RNA polymerase elongation and pausing via a Phe pocket anchor
